Reaction: Periplasmic lipopolysaccharide group O:3 10 with a long O antigen polysaccharide [side 1] = Periplasmic lipopolysaccharide group O:3 10 with a long O antigen polysaccharide [side 2]
Mass and charge balanced. Transport between compartments.
Compounds:
- Periplasmic lipopolysaccharide group O:3 10 with a long O antigen polysaccharide (MNXM1092123; biggM:LPS3_10__L)

The same reaction in each source database:
- BiGG: Periplasmic lipopolysaccharide group O:3 10 with a long O antigen polysaccharide [model boundary] = Periplasmic lipopolysaccharide group O:3 10 with a long O antigen polysaccharide [extracellular]
- BiGG: Periplasmic lipopolysaccharide group O:3 10 with a long O antigen polysaccharide [extracellular] = Periplasmic lipopolysaccharide group O:3 10 with a long O antigen polysaccharide [periplasm]

Names: Lipopolysaccharide with a long O-antigenconsisting of 15 repeat unitsgroup O:3 10 export; Lipopolysaccharide with long O-antigen consisting of 25 repeat units group O:3 10 lpt translocase via ATP binding cassette

Source identifiers: BiGG EX_LPS3_10__L_e, BiGG LPS3_10TL
MetaNetX MNXR156509
